Biosynthesis of emericellamide A, emericellamide B in Aspergillus nidulans FGSC A4

Organism: Aspergillus nidulans FGSC A4 (NCBI taxon 227321)
Biosynthetic class: NRPS, Type I
Locus: BN001307.1, positions 4230453-4267876
Annotation: completeness unknown, quality questionable.

Compounds
emericellamide A: C31H55N5O7, 609.4101 Da; SMILES CCCCCC[C@H](C)[C@H]1OC(=O)[C@H](C)NC(=O)[C@H](C)NC(=O)[C@H](CC(C)C)NC(=O)[C@@H](NC(=O)CNC(=O)[C@@H]1C)C(C)C; bioactivity: cytotoxic at 23.0 micromolar, antibacterial at 3.8 micromolar; database ids pubchem:16216151, npatlas:NPA018260
emericellamide B: C34H61N5O7, 651.4571 Da; SMILES CCCCCC[C@H](C)C[C@H](C)[C@H]1OC(=O)[C@H](C)NC(=O)[C@H](C)NC(=O)[C@H](CC(C)C)NC(=O)[C@@H](NC(=O)CNC(=O)[C@@H]1C)C(C)C; bioactivity: cytotoxic at 100.0 micromolar, antibacterial at 6.0 micromolar; database ids pubchem:16216152, npatlas:NPA010689

Genes, in cluster order
ANIA_02545 (CBF87069.1; 6919 aa, - strand): nonribosomal peptide synthase, putative (Eurofung). predicted role: biosynthetic; domain order PP-binding - Condensation_DCL - AMP-binding - PCP - Condensation_DCL - AMP-binding - PCP - Condensation_DCL - AMP-binding - PCP - Condensation_DCL - AMP-binding - PCP - Condensation_DCL - AMP-binding - PCP - Condensation_DCL
ANIA_02546 (CBF87071.1; 164 aa, - strand): hypothetical protein
ANIA_02547 (CBF87072.1; 2534 aa, - strand): polyketide synthase, putative (Eurofung). predicted role: biosynthetic; domain order PKS_KS(Iterative-KS) - PKS_AT - PKS_DH - cMT - PKS_ER - PKS_KR - PKS_PP
ANIA_02548 (CBF87074.1; 479 aa, + strand): conserved hypothetical protein. predicted role: biosynthetic, additional; domains Transferase
ANIA_02549 (CBF87076.1; 565 aa, - strand): conserved hypothetical protein. predicted role: biosynthetic, additional; domain order AMP-binding

Assembly line
Modules named Unk have no recorded position, so they may be out of order or listed twice.
Module Unk01 on ANIA_02545 (NRPS type1): adenylation selecting glycine [Structure-based inference; Sequence-based prediction]
Module Unk02 on ANIA_02545 (NRPS type1): adenylation selecting valine [Structure-based inference; Sequence-based prediction]
Module Unk03 on ANIA_02545 (NRPS type1): adenylation selecting leucine [Structure-based inference; Sequence-based prediction]
Module Unk04 on ANIA_02545 (NRPS type1): adenylation selecting alanine [Structure-based inference; Sequence-based prediction]
Module Unk05 on ANIA_02545 (NRPS type1): adenylation selecting alanine [Structure-based inference; Sequence-based prediction]

References: PMID 26184239, doi:10.1016/j.tetasy.2013.07.012, doi:10.1016/j.tetlet.2008.03.107